Organism: Homo sapiens
Source: PhosphoSitePlus regulatory sites

Modified sites with a known effect (1):
- R42 monomethylation: DLPGSHVrLPGRAQS | function: enzymatic activity, induced | process: carcinogenesis, induced; cell growth, induced | PMID 32157557

Protein: RPIA (ribose 5-phosphate isomerase A)
Protein type: Carbohydrate Metabolism - pentose phosphate pathway; EC 5.3.1.6; Isomerase
UniProt: P49247
